Type: small molecule
Organism: Homo sapiens

Curated causal relations that act on it:
MMUT (Methylmalonyl-CoA mutase, mitochondrial) up-regulates the quantity of [this small molecule] by chemical modification.
  Evidence (PMID 1978672; Homo sapiens): Methylmalonyl-CoA mutase (MCM) is an adenosylcobalamin-dependent enzyme that catalyses isomerization between methylmalonyl-CoA and succinyl-CoA (3-carboxypropionyl-CoA).

OGDC (complex: DLD, DLST, OGDH, OGDHL) up-regulates the quantity of [this small molecule] by chemical modification.
  Evidence (PMID 15953811; Homo sapiens): The α-ketoglutarate–dehydrogenase complex is a complex including multiple copies of three proteins: E1k (α-ketoglutarate dehydrogenase), E2k (dihydrolipoyl succinyltransferase), and E3 (dihydrolipoamide dehydrogenase) (Fig. 2). The consecutive action of the three catalytic components of KGDHC results in oxidative decarboxylation of 2-oxoglutarate, preserving the energy in the form of succinylCoA and NADH.

(S)-methylmalonyl-CoA(5-) (small molecule) up-regulates the quantity of [this small molecule] as its precursor.
  Evidence (PMID 1978672; Homo sapiens): Methylmalonyl-CoA mutase (MCM) is an adenosylcobalamin-dependent enzyme that catalyses isomerization between methylmalonyl-CoA and succinyl-CoA (3-carboxypropionyl-CoA).

2-oxoglutarate(2-) (small molecule) up-regulates the quantity of [this small molecule] as its precursor.
  Evidence (PMID 15953811; Homo sapiens): The α-ketoglutarate–dehydrogenase complex is a complex including multiple copies of three proteins: E1k (α-ketoglutarate dehydrogenase), E2k (dihydrolipoyl succinyltransferase), and E3 (dihydrolipoamide dehydrogenase) (Fig. 2). The consecutive action of the three catalytic components of KGDHC results in oxidative decarboxylation of 2-oxoglutarate, preserving the energy in the form of succinylCoA and NADH.

ACOT4 (Peroxisomal succinyl-coenzyme A thioesterase) down-regulates the quantity of [this small molecule] by chemical modification.
  Evidence (PMID 33148467): The acyl-CoA thioesterase (ACOT) family catalyses the hydrolysis of acyl-CoA thioesters to their corresponding non-esterified fatty acid and coenzyme A (CoA).

ACOT8 (Acyl-coenzyme A thioesterase 8) down-regulates the quantity of [this small molecule] by chemical modification.
  Evidence (PMID 33148467): The acyl-CoA thioesterase (ACOT) family catalyses the hydrolysis of acyl-CoA thioesters to their corresponding non-esterified fatty acid and coenzyme A (CoA).

OXCT1 (Succinyl-CoA:3-ketoacid coenzyme A transferase 1, mitochondrial) down-regulates the quantity of [this small molecule] by chemical modification.
  Evidence (PMID 10964512; Homo sapiens): Succinyl-CoA:3-ketoacid-CoA transferase (SCOT2 ; EC 2.8.3.5), a mitochondrial homodimer essential for ketone body utilization, catalyzes the activation of acetoacetate to acetoacetyl-CoA.

OXCT2 (Succinyl-CoA:3-ketoacid coenzyme A transferase 2, mitochondrial) down-regulates the quantity of [this small molecule] by chemical modification.
  Evidence (PMID 10964512; Homo sapiens): Succinyl-CoA:3-ketoacid-CoA transferase (SCOT2 ; EC 2.8.3.5), a mitochondrial homodimer essential for ketone body utilization, catalyzes the activation of acetoacetate to acetoacetyl-CoA.

Succinyl-CoA ATP variant (complex: SUCLG1, SUCLA2) down-regulates the quantity of [this small molecule] by chemical modification.
  Evidence (PMID 27487822; Homo sapiens): In the citric acid cycle, succinyl-CoA synthetase (SCS) catalyzes the only step that provides substrate-level phosphorylation: succinyl-CoA + NDP + Pi = succinate + CoA + NTP, where N is adenosine or guanosine and the reaction requires magnesium ions.

Succinyl-CoA GTP variant (complex: SUCLG1, SUCLG2) down-regulates the quantity of [this small molecule] by chemical modification.
  Evidence (PMID 27487822; Homo sapiens): In the citric acid cycle, succinyl-CoA synthetase (SCS) catalyzes the only step that provides substrate-level phosphorylation: succinyl-CoA + NDP + Pi = succinate + CoA + NTP, where N is adenosine or guanosine and the reaction requires magnesium ions.

Regulated entity: succinyl-CoA(5-)
Identifier: CHEBI:57292